Compound: 11beta,17beta-Dihydroxy-4-androsten-3-one
KEGG compound C18075
Also called: 11beta-Hydroxytestosterone

## Properties
- Formula: C19H28O3
- Exact mass: 304.2038
- Mol weight: 304.42

## Reactions
- 11beta,17beta-Dihydroxy-4-androsten-3-one + NAD+ <=> 11beta-Hydroxyandrost-4-ene-3,17-dione + NADH + H+ (R08945, EC 1.1.1.62)
- 11beta,17beta-Dihydroxy-4-androsten-3-one + NADP+ <=> 11beta-Hydroxyandrost-4-ene-3,17-dione + NADPH + H+ (R08980, EC 1.1.1.62)

## Pathways
- Steroid hormone biosynthesis (map00140)

## Cross-references
- CAS: 1816-85-9
- PubChem: 96024292
- ChEBI: 81481
- J-GLOBAL: J337.158A
